RHEA:33611: methyl salicylate + H2O = salicylate + methanol + H(+)

Left side:
- methyl salicylate: CHEBI:31832; formula C8H8O3, charge 0; SMILES COC(=O)c1ccccc1O
- H2O [water]: CHEBI:15377; formula H2O, charge 0; SMILES O
Right side:
- salicylate: CHEBI:30762; formula C7H5O3, charge -1; SMILES O=C([O-])c1ccccc1O
- methanol: CHEBI:17790; formula CH4O, charge 0; SMILES CO
- H(+) [hydron]: CHEBI:15378; formula H, charge 1; SMILES [H+]
Reaction SMILES (left to right): COC(=O)C1=C(O)C=CC=C1.[H]O[H]>>O=C([O-])C1=C(O)C=CC=C1.CO.[H+]
Status: approved, chemically balanced.
Gene Ontology function: GO:0080031 methyl salicylate esterase activity
Cross-references: MetaCyc RXNQT-4366

Enzymes curated in Swiss-Prot (7 proteins, 3 organisms):
- Arabidopsis thaliana (Mouse-ear cress): MES9, Methylesterase 9 (O23171; physiological direction left-to-right; experimental; PMID:18467465); MES7, Methylesterase 7 (O80472; physiological direction left-to-right; experimental; PMID:18467465); MES4, Methylesterase 4 (O80474; physiological direction left-to-right; experimental; PMID:18467465); MES2, Methylesterase 2 (O80476; physiological direction left-to-right; experimental; PMID:18467465); MES1, Methylesterase 1 (Q8S8S9; physiological direction left-to-right; experimental; PMID:18467465)
- Nicotiana tabacum (Common tobacco): SABP2, Salicylic acid-binding protein 2 (Q6RYA0; physiological direction left-to-right; experimental; PMID:15668381)
- Vitis vinifera (Grape): MJE1, Methyl jasmonate esterase 1 (D7SSD8; physiological direction left-to-right; experimental; PMID:26934101)

Literature: PMID:18467465, PMID:15668381
